Drug: Seperidol hydrochloride (USAN)
KEGG drug D02685

Properties
- Formula: C22H23ClF4NO2. Cl
- Exact mass: 479.1042
- Mol weight: 480.3231

Efficacy
- Antipsychotic

Comment
- Butyrophenone derivative

Cross-references
- CAS: 17230-87-4
- PubChem: 17396854
- LigandBox: D02685
